Cyth3, cytohesin 3 (Mus musculus)

Lipid-related gene in the LIPID MAPS Proteome Database (LMP000120). Gene ID 19159. UniProt Q3TXK1.

Synonyms: AI648983; ARNO3; CLM3; Grp1; Pscd3
Map Location: 5 G2 5 82.36 cM
Similarity: Contains 1 PH domain.
Similarity: Contains SEC7 domain.
GO function: ARF guanyl-nucleotide exchange factor activity (IBA); guanyl-nucleotide exchange factor activity (ISS); phosphatidylinositol-3,4,5-trisphosphate binding (IDA)
GO process: establishment of epithelial cell polarity (IMP); Golgi vesicle transport (IEA); positive regulation of cell adhesion (IDA); positive regulation of GTPase activity (IBA); regulation of ARF protein signal transduction (IEA)
GO component: cytoplasm (IDA); cytosol (IEA); extrinsic component of cytoplasmic side of plasma membrane (IEA); plasma membrane (IDA); ruffle (IPI)
Domains: Pleckstrin homology domain; Pleckstrin homology-like domain; Sec7 domain; Sec7 domain, alpha orthogonal bundle